SB 225002
Homo sapiens, Comparative Toxicogenomics Database, MeSH C112019

SB 225002 results in decreased activity of protein:
- CXCR2 (PMID 15795529)

Interactions in context:
- SB 225002 inhibits the reaction [ADIPOQ protein results in increased expression of CXCL1 mRNA] (PMID 28176455)
- SB 225002 inhibits the reaction [ADIPOQ protein results in increased expression of CXCL1 protein] (PMID 28176455)
- SB 225002 inhibits the reaction [ADIPOQ protein results in increased expression of CXCL8 mRNA] (PMID 28176455)
- SB 225002 inhibits the reaction [ADIPOQ protein results in increased expression of CXCL8 protein] (PMID 28176455)
- SB 225002 inhibits the reaction [CXCL1 protein results in increased secretion of MMP9 protein] (PMID 15831558)
- SB 225002 inhibits the reaction [CXCL8 protein binds to CXCR2 protein] (PMID 15028780)
- SB 225002 inhibits the reaction [CXCL8 protein results in increased secretion of MMP9 protein] (PMID 15831558)
- SB 225002 binds to and results in decreased activity of CXCR2 protein (PMID 12628493)

Effects on cell and tissue processes:
- SB 225002 inhibits the reaction [[ADIPOQ protein results in increased expression of CXCL1 protein] which results in increased cell chemotaxis], in Jaw, Bone Marrow, Mesenchymal Stem Cells (PMID 28176455)
- SB 225002 inhibits the reaction [[ADIPOQ protein results in increased expression of CXCL8 protein] which results in increased cell chemotaxis], in Jaw, Bone Marrow, Mesenchymal Stem Cells (PMID 28176455)
